MNXR160702: Photons of 700nm

Reaction: Photons with 700nm wavelength (MNXM1092939) = Photons (MNXM1093995)
Not balanced or not checked.
Compounds:
- Photons with 700nm wavelength (MNXM1092939; biggM:e700)
- Photons (MNXM1093995; biggM:photon_e1)

The same reaction in each source database:
- BiGG PHOTON700 (Photons of 700nm): Photons with 700nm wavelength = Photons
